MNXR170375: reaction in the MetaNetX namespace

Reaction: ethyl butanoate + NADP(+) + H2O = hexan-3-one + H(+) + O2 + NADPH
Mass and charge balanced.
Compounds:
- ethyl butanoate (MNXM11527; chebi:88764), C6H12O2, charge 0, SMILES CCCC(=O)OCC
- NADP(+) (MNXM5; chebi:58349), C21H25N7O17P3, charge -3, SMILES NC(=O)C1=CC=C[N+]([C@@H]2O[C@H](COP(=O)([O-])OP(=O)([O-])OC[C@H]3O[C@@H](N4C=NC5=C4N=CN=C5N)[C@H](OP(=O)([O-])[O-])[C@@H]3O)[C@@H](O)[C@H]2O)=C1
- H2O (WATER; mnx:WATER), H2O, charge 0, SMILES [H]O[H]
- hexan-3-one (MNXM18357; chebi:89891), C6H12O, charge 0, SMILES CCCC(=O)CC
- H(+) (MNXM1; mnx:PROTON), H, charge 1, SMILES [H+]
- O2 (MNXM735438; chebi:15379), O2, charge 0, SMILES O=O
- NADPH (MNXM738702; chebi:57783), C21H26N7O17P3, charge -4, SMILES NC(=O)C1=CN([C@@H]2O[C@H](COP(=O)([O-])OP(=O)([O-])OC[C@H]3O[C@@H](N4C=NC5=C4N=CN=C5N)[C@H](OP(=O)([O-])[O-])[C@@H]3O)[C@@H](O)[C@H]2O)C=CC1

The same reaction in each source database:
- Rhea 54844: hexan-3-one + NADPH + O2 + H(+) = ethyl butanoate + NADP(+) + H2O
